Compound: Multiradiatin
KEGG compound C09515

## Properties
Formula: C20H22O6
Exact mass: 358.1416
Mol weight: 358.38

## Classification
Phytochemical compounds > Terpenoids > Sesquiterpenoids (C15) > Pseudoguaianolide

## Cross-references
CAS: 58262-52-5
PubChem: 11706
KNApSAcK: C00003336
NIKKAJI: J2.770.070E
